SEMA6B (Homo sapiens): relations recorded in Comparative Toxicogenomics Database
This database curates links between chemicals and genes. Its gene-to-gene pairs are inferred by rule, often only because both genes are linked to the same chemical, so the cited papers may not show a direct effect.

SEMA6B has its expression controlled by AHR [PMID 20064835]; NOG [PMID 27188386]; TGFB1 [PMID 30165855].
SEMA6B is affected by 17beta-estradiol [PMID 30165855]; 2,2',4,4'-Tetrabromodiphenyl ether [PMID 32653021]; 2,3,7,8-tetrachlorodibenzodioxine [PMID 20064835, 32109520]; 3,3',4,4',5-pentachlorobiphenyl [PMID 23146750]; 9-cis-retinoic acid [PMID 16525649]; FR900359 [PMID 37730182]; all-trans-retinoic acid [PMID 33167477]; amiodarone [PMID 19774075]; atrazine [PMID 22378314]; benzo[a]pyrene [PMID 20064835, 22228805, 27901495]; beta-naphthoflavone [PMID 32858204]; cadmium dichloride [PMID 26472689]; caffeine [PMID 35688186]; cisplatin [PMID 27392435]; dorsomorphin [PMID 27188386]; fenofibrate [PMID 16525649]; lead(0) [PMID 28903495]; nickel sulfate [PMID 22714537]; niclosamide [PMID 36318118]; pentanal [PMID 26079696]; phenylmercury acetate [PMID 26272509, 27188386]; propanal [PMID 26079696]; sodium arsenite [PMID 34032870]; sunitinib [PMID 31533062]; triclosan [PMID 30510588].
SEMA6B is affected by troglitazone [PMID 16525649]; valproic acid [PMID 29154799]; zinc sulfate [PMID 16330358].